3-oxo-(23Z,26Z,29Z,32Z,35Z)-octatriacontapentaenoyl-CoA (cpd40408) in ModelSEED biochemistry

formula C59H94N7O18P3S, charge -4; SMILES CC/C=C\C/C=C\C/C=C\C/C=C\C/C=C\CCCCCCCCCCCCCCCCCCCC(=O)CC(=O)SCCNC(=O)CCNC(=O)[C@H](O)C(C)(C)COP(=O)([O-])OP(=O)([O-])OC[C@H]1O[C@@H](n2cnc3c(N)ncnc32)[C@H](O)[C@@H]1OP(=O)([O-])[O-]; InChIKey ZEEUUVSXEIWXBC-YGXFSRDHSA-J

Synonyms: (23Z,26Z,29Z,32Z,35Z)-3-ketooctatriacontapentaenoyl-CoA(4-); (23Z,26Z,29Z,32Z,35Z)-3-ketooctatriacontapentaenoyl-coenzyme A(4-); (23Z,26Z,29Z,32Z,35Z)-3-oxooctatriacontapentaenoyl-coenzyme A(4-); 23cis,26cis,29cis,32cis,35cis-3-oxooctatriacontapentaenoyl-CoA(4-); 3'-phosphonatoadenosine 5'-{3-[(3R)-3-hydroxy-2,2-dimethyl-4-({3-[(2-{[(23Z,26Z,29Z,32Z,35Z)-3-oxooctatriaconta-23,26,29,32,35-pentaenoyl]sulfanyl}ethyl)amino]-3-oxopropyl}amino)-4-oxobutyl] diphosphate}; 3-keto-(23Z,26Z,29Z,32Z,35Z)-octatriacontapentaenoyl-CoA(4-); 3-oxo-(23Z,26Z,29Z,32Z,35Z)-octatriacontapentaenoyl-CoA(4-); 3-oxo-C38:5(omega-3)-CoA(4-)

ChEBI 74263

Formed in:
- H+ + Malonyl-CoA + (21Z,24Z,27Z,30Z,33Z)-hexatriacontapentaenoyl-CoA <=> CoA + CO2 + 3-oxo-(23Z,26Z,29Z,32Z,35Z)-octatriacontapentaenoyl-CoA (rxn50560)
Consumed in:
- NADPH + H+ + 3-oxo-(23Z,26Z,29Z,32Z,35Z)-octatriacontapentaenoyl-CoA <=> NADP + (3R)-hydroxy-(23Z,26Z,29Z,32Z,35Z)-octatriacontapentaenoyl-CoA (rxn51009)